ppp2r2ab (ZFIN:ZDB-GENE-030131-5474)
GO-CAM causal activity model. Organism: Danio rerio.

Annotated activities:
- ppp2r2ab acts causally upstream of or within blood vessel lumenization [genetic interaction: PMID 23955003]